HEM14 (SGD:S000000816)
Organism: Saccharomyces cerevisiae S288C
Type: Gene Ontology causal activity model

Annotated activities:
- HEM14 acts in heme biosynthetic process [mutant phenotype: PMID 7035824]
- HEM14 has protoporphyrinogen oxidase activity, oxygen as acceptor [direct assay: PMID 7798202]
Other statements:
- HEM14 (located in mitochondrial inner membrane) [direct assay: PMID 7798202]
- HEM14 (located in mitochondrion) [high throughput direct assay: PMID 26928762]